Automatic matches of the figure's words to Homo sapiens gene names (unchecked): CLTB, HSPA8, CLTA, CLTC

Caption: Model depicts chaperone competition between protein aggregates and the CME pathway. (A) Under normal conditions, HSC70 is at sufficiently high levels to mediate CME, as well as basal protein client folding. (B) Under disease conditions, where protein aggregates have accumulated and cytosolic HSC70 levels have been titrated, CME is inhibited, but this inhibition can be restored by increasing chaperone levels.
Paper: Protein aggregation can inhibit clathrin-mediated endocytosis by chaperone competition. Anan Yu, et al. Proc Natl Acad Sci U S A. 2014 Apr 15;111(15):E1481-E1490. PMC3992642, F6
Pathway figure: Model depicts chaperone competition between protein aggregates and the CME pathway
